Pathway figure: Androgen receptor‐mediated gene transcription in different subtypes of breast cancer
Paper: Breast cancer in a transgender man. Alison May Berner, et al. CA Cancer J Clin. 2025 Jun 06;75(5). PMC12432811, F3
Possible Homo sapiens genes, matched automatically to the figure's text: AR, CTNNB1, FOXA1, TF

Caption: Mechanisms of androgen receptor‐mediated gene transcription in different subtypes of breast cancer. In ERα‐negative/HER 2‐positive breast cancer, the Wnt/β‐catenin pathway is implicated and facilitates the transcriptional activity of AR, promoting tumor growth. In TNBC, androgens seem to initiate second‐messenger signaling cascades, which often results in a feedback loop, leading to the progression of the tumor. In the ER‐positive breast cancer subtype, there is a dynamic relationship between ER and AR, in which the two receptors can transcriptionally regulate each other through heterodimerization and binding to the same DNA sequence. AR indicates androgen receptor; ARE, androgen receptor element; DHT, dihydrotestosterone; ER+, estrogen receptor‐positive; GPER, G protein–coupled estrogen receptor; HER2+, human epidermal growth factor 2‐positive; TF, transcription factor; TNBC, triple‐negative breast cancer. Figure reproduced under a Creative Commons Attribution (CC BY license; http://creativecommons.org/licenses/by/4.0/) from: Anestis A, Zoi I, Papavassiliou AG, Karamouzis MV. Androgen receptor in breast cancer‐clinical and preclinical research insights. Molecules. 2020;25(2):358.24
